Usp14: innate immunity interactions
Curated in InnateDB. Organism: Mus musculus.

- Eed physically associates with Usp14 (physical association). coimmunoprecipitation, stem cell, embryo, PMID 24457600